GTF2B (general transcription factor IIB)
Signalling relations curated in SPIKE. Organism: Homo sapiens.

- Member of: pol II open pre-initiation complex (complex); pol II promoter:TFIID:TFIIA:TFIIB complex (complex)
- Upstream: ATM regulates (effect not stated) GTF2B by phosphorylation [Matsuoka 2007, PMID 17525332]
- Interacts with: CREBBP [PMID 10196247]; TNFRSF1A [PMID 7675079]; WDR5 (IP) [PMID 16713569]; SEC62 (IP) [PMID 16713569]; NR2F1 [PMID 8551580]; TBP (IP) [PMID 8006019, 16713569]; NFIA [PMID 8183887]; GTF2F2 [PMID 16878124]; GTF2F1 [PMID 16878124]; RELA [PMID 15013781]; PIN1 (IP) [PMID 16713569]; EP300 [PMID 10330164]; HNF4A [PMID 8657158, 9792714]; POU3F2 [PMID 11029584]; SNORD12C [PMID 7666533]; NCOA4 (IP) [PMID 16713569]; FOXM1 [PMID 16965535]